Pathway figure: Pathways Underlying Distinct Cell Death Mechanisms in Two Human Lung Cancer Cell Lines in Response to SN1 Methylating Agents Treatment
Paper: Modulation of Pathways Underlying Distinct Cell Death Mechanisms in Two Human Lung Cancer Cell Lines in Response to SN1 Methylating Agents Treatment. Olga Papadodima, et al. PLoS One. 2016;11(7):e0160248. PMC4965087, Fig 2
Candidate Homo sapiens genes, from OCR of the figure and alias matching: CDK2, GADD45A, ATR, FAS, BAD, MYC, BID, CASP3, CASP9, MDM2, PERP, IGFBP3, CDR2, RRM2B, TSC2, PTEN, CCNG1, COP1, SIAH1, CCNG2

Caption: StRAnGER pathway analysis exploiting KEGG database, based on the up-regulated genes after MNU-treatment in A549 cells. The P53 signaling pathway is ranking at the top of the significantly over-represented pathways. Genes found as significantly up-regulated are shown in red.
